# Butein
KEGG compound C08578

Properties
- Formula: C15H12O5
- Exact mass: 272.0685
- Mol weight: 272.25

Reactions
- Isoliquiritigenin <=> Butein (R07994)
- Butein <=> Butin (R07995, EC 5.5.1.6)

Pathways
- Flavonoid biosynthesis (map00941)

Classification
- Lipids > PK  Polyketides > PK12 Flavonoids > PK1212 Chalcones and dihydrochalcones
- Phytochemical compounds > Flavonoids > Flavonoids > Chalcones

Cross-references
- CAS: 487-52-5
- PubChem: 10771
- ChEBI: 3237
- LIPIDMAPS: LMPK12120111
- KNApSAcK: C00006941
- PDB-CCD: BUN[PDBj]
- NIKKAJI: J11.660B
